Sulfametopyrazine Predicted Metabolism Pathway new (PW176138)

Organism: Homo sapiens
Category: Metabolic

Summary
Metabolites of Sulfametopyrazine are predicted with biotransformer.

Proteins
Cytochrome P450 3A4 (CYP3A4, P08684)

Compounds and other labels in the diagram
Liver; Sulfametopyrazine

References
PMID 35536252